Pathway figure: Cobalt signaling
Paper: Metal Ion Signaling in Biomedicine. Raphaël Rodriguez, et al. Chem Rev. 2025 Jan 22;125(2). PMC11758815, F11
Possible Homo sapiens genes, matched automatically to the figure's text: TRPM7, CBL, HLA-DRB1

Caption: Cobalt signaling. Cobalt is taken up into the cell by a divalent cation channel and has been shown to activate the HIF-1α signaling pathway. Cobalt is a key component of vitamin B12 (cobalamin), which is necessary for the activity of enzymes implicated in DNA synthesis, fatty acid metabolism, amino acid metabolism, synthesis of myelin, and red blood cell maturation. Cobalamin binds to transcobalamin, and this complex goes to lysosomes by transcobalamin receptor-mediated endocytosis. Then, cobalamin allows for the generation of methionine in the cytosol and succinyl-CoA in mitochondria. See Abbreviations. Figure generated with BioRender.com
